Transport systems of one family in the Transporter Classification Database (Putative transport proteins).

Uncharacterized protein of 248 aas and 6 TMSs.
  Example: UP of Candidatus Wolfebacteria bacterium
  Protein: AKM78020.1 - hypothetical protein UX70_C0001G0295 - Candidatus Wolfebacteria bacterium GW2011_GWB1_47_1 - 6 TMS

Uncharacterized protein of 300 aas and 8 TMSs.
  Example: UP of Candidatus Ryanbacteria bacterium
  Protein: OGZ43571.1 - hypothetical protein A2719_00320 - Candidatus Ryanbacteria bacterium RIFCSPHIGHO2_01_FULL_45_22 - 8 TMS

Uncharacterized protein of 303 aas and 8 TMSs.
  Example: UP of Candidatus Nealsonbacteria bacterium
  Protein: OGZ17951 - OGZ17951.1 hypothetical protein A2V72_00430 - Candidatus Nealsonbacteria bacterium RBG_13_37_56 - 8 TMS

Uncharacterized protein of 251 aas and 5 TMSs in a 1 + 2 + 2 arrangement.
  Example: UP of Candidatus Giovannonibacteria bacterium
  Protein: OGF66086.1 - hypothetical protein A3B97_01115 - Candidatus Giovannonibacteria bacterium RIFCSPHIGHO2_02_FULL_43_32 - 5 TMS

Uncharacterized protein of 300 aas and 8 TMSs in a 2 + 2 + 4 arrangement.
  Example: UP of Candidatus Blackburnbacteria bacterium
  Protein: OGY10072.1 - hypothetical protein A2700_02245 - Candidatus Blackburnbacteria bacterium RIFCSPHIGHO2_01_FULL_44_64 - 8 TMS

Uncharacterized protein of 283 aas and 8 TMSs in a 2 + 2 + 4 arrangement
  Example: UP of Candidatus Buchananbacteria bacterium
  Protein: PIS05713.1 - hypothetical protein COT80_02995 - Candidatus Buchananbacteria bacterium CG10_big_fil_rev_8_21_14_0_10_33_19 - 8 TMS

Uncharacterized protein of 281 aas and 6 TMSs in a 1 + 2 + 2 + 1 arrangement
  Example: UP of Parcubacteria group bacterium
  Protein: KKQ57553.1 - hypothetical protein US74_C0003G0020 - Parcubacteria group bacterium GW2011_GWA2_38_13 - 6 TMS

Uncharacterized protein of 281 aas and 7 TMSs in a 2 + 2 + 2 + 1 TMS arrangement.
  Example: Bacteria Candidatus Paceibacterota UP of Candidatus Paceibacterota bacterium
  Protein: HEY4500253.1

Uncharacterized protein of 312 aas and 8 TMSs in a 2 + 2 + 2 + 2 TMS arrangement.
  Example: Bacteria UP of Patescibacteria group bacterium
  Protein: MFC1630289.1 - Patescibacteria group bacterium

Uncharacterized protein of 277 aas and 8 TMSs in a 2 + 4 + 2 TMS arrangement.
  Example: Bacteria Candidatus Wildermuthiibacteriota UP of Candidatus Wildermuthbacteria bacterium
  Protein: OHA64016.1

Uncharacterized protein of 324 aas and 8 TMSs in a 2 + 2 + 2 + 2 TMS arrangement.
  Example: Bacteria Candidatus Uhrbacteria UP of Candidatus Uhrbacteria bacterium
  Protein: MBI4438136.1

Uncharacterized protein of 309 aas and 8 TMSs in a 2 + 2 + 2 + 2 TMS arrangement.
  Example: Bacteria UP of Patescibacteria group bacterium
  Protein: MBU0648571.1 - Patescibacteria group bacterium

Uncharacterized protein of 315 aas and 9 TMSs.
  Example: UP of Candidatus Wildermuthbacteria bacterium
  Protein: OHA76809.1 - hypothetical protein A3H01_00845 - Candidatus Wildermuthbacteria bacterium RIFCSPLOWO2_12_FULL_40_9 - 9 TMS

Uncharacterized protein of 328 aas and 7 or 8 TMSs in an apparent 2 + 2 + 1 or 2 + 2 TMS arrangement.
  Example: Bacteria UP of Patescibacteria group bacterium
  Protein: MCL5407369.1 - Patescibacteria group bacterium

Uncharacterized protein of 337 aas and 8 putative TMSs in a 2 + 2 + 2 + 2 TMS arrangement.
  Example: Bacteria Candidatus Berkelbacteria UP of Candidatus Berkelbacteria bacterium
  Protein: MDO8686772.1

The entry described above is The Uncharacterized Protein from Unculturable Bacteria-5 (UPUB5) Family (TC 9.B.251).